2-oxo-3-(phosphooxy)propyl 8-methyl-3-oxodecanoate (cpd34380) in ModelSEED biochemistry

formula C14H23O8P, charge -2, mass 350.305; SMILES CCC(C)CCCCC(=O)CC(=O)OCC(=O)COP(=O)([O-])[O-]; InChIKey MLTFUWHSPVYQPG-UHFFFAOYSA-L

MetaCyc CPD1UA-57

Formed in:
- Glycerone-phosphate + a-3-oxo-8-methyl-decanoyl-acp <=> ACP + 2-oxo-3-(phosphooxy)propyl 8-methyl-3-oxodecanoate (rxn45235)
Consumed in:
- 2-oxo-3-(phosphooxy)propyl 8-methyl-3-oxodecanoate => H2O + [4-(6-methyloctanoyl)-5-oxo-2H-furan-3-yl]methyl phosphate (rxn47274)